Vapar_1337 regulon
Variovorax paradoxus S110, RegPrecise 3

Regulator family: GntR/MocR
Regulator locus tag: Vapar_1337
Regulog: Vapar_1337 - Comamonadaceae
Regulator type: Transcription factor
Size: 1 genes in 1 operons
Method: comparative genomics reconstruction; positions are relative to the first gene's start codon

Regulated operons:
Operon COG436 (PF00155)
  Site: AACTGTACTGCA-(13)-AAGTGTGGCTGT at -99 (score 8.2)
  COG436 (PF00155) (Vapar_1338): Pyridoxal phosphate-dependent aspartate/tyrosine/aromatic aminotransferase
